Relations of Homo sapiens RPL15P11 in Comparative Toxicogenomics Database, through Pathway Commons
Pathway Commons computed the links between genes from records about chemicals. Many just mean that two genes share a chemical or a treatment in the cited papers.

RPL15P11 has its expression controlled by INS [PMID 28628672].
RPL15P11 is affected by 3-isobutyl-1-methyl-7H-xanthine [PMID 28628672]; bisphenol A [PMID 28628672]; chloropicrin [PMID 26352163]; dexamethasone [PMID 28628672]; indometacin [PMID 28628672]; temozolomide [PMID 31758290].